Reaction: trehalose monomycolate:trehalose monomycolate 6'-mycolyltransferase
KEGG reaction R13277

Equation:
2 Trehalose monomycolate <=> alpha,alpha-Trehalose + Trehalose dimycolate

Compounds:
- alpha,alpha-Trehalose (C01083, C12H22O11)
- Trehalose monomycolate (C22876, C22H38O13R(R1))
- Trehalose dimycolate (C22877, C32H54O15R2(R1)2)

Substrate-product pairs:
- alpha,alpha-Trehalose / Trehalose monomycolate (RC00041)
- Trehalose monomycolate / Trehalose dimycolate (RC00041)

Pathways:
- Mycolic acid biosynthesis (map00074)
- Metabolic pathways (map01100)
- Biosynthesis of secondary metabolites (map01110)

Modules:
- Mycolic acid biosynthesis, meromycolic acid + alpha-carboxyacyl-CoA + trehalose => TMM => TDM/mAGP/GMM (M00887)

Enzymes:
- trehalose O-mycolyltransferase (EC 2.3.1.122)

Orthologs:
- diacylglycerol O-acyltransferase / trehalose O-mycolyltransferase / mycolyltransferase Ag85 (fbp, K18851)

Comment:
- general reaction

References:
- Takayama K et al. Pathway to synthesis and processing of mycolic acids in Mycobacterium tuberculosis. Clin Microbiol Rev 18:81-101 (2005) PMID:15653820
- Sathyamoorthy N and Takayama K. Purification and characterization of a novel mycolic acid exchange enzyme from Mycobacterium smegmatis. J Biol Chem 262:13417-23 (1987) PMID:3654621
- Backus KM et al. The three Mycobacterium tuberculosis antigen 85 isoforms have unique substrates  and activities determined by non-active site regions. J Biol Chem 289:25041-53 (2014) PMID:25028517
- Goins CM et al. Mycolyltransferase from Mycobacterium tuberculosis in covalent complex with  tetrahydrolipstatin provides insights into antigen 85 catalysis. J Biol Chem 293:3651-3662 (2018) PMID:29352107
